MNXR173488: alpha-Pinene dehydrogenase

Reaction: AH2 + (1R,5R)-alpha-pinene = A + Myrtenol + H2O
Not balanced or not checked.
EC numbers: 1.14.-.-

The same reaction in each source database:
- ModelSEED rxn15608 (alpha-Pinene dehydrogenase; R06401): (+)-alpha-Pinene + AH2 = H2O + Myrtenol + A
